5-amino-1-(5-phosphonato-D-ribosyl)imidazole-4-carboxylate (Homo sapiens): relations recorded in Recon X
The pairs below are inferred automatically from reactions and complexes. Any citations are for those, not for the pair itself.

5-amino-1-(5-phosphonato-D-ribosyl)imidazole-4-carboxylate is produced from 5-amino-1-(5-phosphonato-D-ribosyl)imidazol-3-ium; SAICAR(4-).
5-amino-1-(5-phosphonato-D-ribosyl)imidazole-4-carboxylate is used to produce 5-amino-1-(5-phosphonato-D-ribosyl)imidazol-3-ium; SAICAR(4-).
5-amino-1-(5-phosphonato-D-ribosyl)imidazole-4-carboxylate reacts with L-aspartate(1-).